Curated chemical-gene interactions, Comparative Toxicogenomics Database
Organism: Homo sapiens

The compound analog results in decreased expression of protein:
- CHRNA5, NLRP3 (PMID 35131329)

The compound results in decreased activity of protein:
- NLRP3 (PMID 32721574)

Interactions in context:
- the compound inhibits the reaction [Silicon Dioxide results in increased expression of ACTA2 protein] (PMID 34969174)
- the compound inhibits the reaction [TGFB1 protein results in increased expression of ACTA2 protein] (PMID 32721574)
- the compound affects the reaction [[lipopolysaccharide, Escherichia coli O111 B4 co-treated with Adenosine Triphosphate] results in increased cleavage of CASP1 protein] (PMID 38401882)
- the compound inhibits the reaction [[Arsenic Trioxide co-treated with lipopolysaccharide, Escherichia coli O111 B4] results in increased cleavage of CASP1 protein] (PMID 30237538)
- the compound inhibits the reaction [Glucose results in increased expression of CASP1 protein] (PMID 36066211)
- the compound inhibits the reaction [[lipopolysaccharide, Escherichia coli O111 B4 co-treated with Adenosine Triphosphate] results in increased expression of CASP1 protein modified form] (PMID 32721574)
- the compound inhibits the reaction [Particulate Matter results in increased cleavage of CASP1 protein] (PMID 33159583)
- the compound inhibits the reaction [Particulate Matter results in increased expression of CASP1 protein] (PMID 32996690)
- the compound inhibits the reaction [Patulin results in increased expression of CASP1 protein] (PMID 33217525)
- the compound inhibits the reaction [Silicon Dioxide results in increased expression of CASP1 protein] (PMID 34969174)
- the compound inhibits the reaction [TGFB1 protein results in increased expression of CASP1 protein modified form] (PMID 32721574)
- the compound promotes the reaction [swietenine inhibits the reaction [Glucose results in increased expression of CASP1 protein]] (PMID 36066211)
- the compound inhibits the reaction [Silicon Dioxide results in decreased expression of CDH1 protein] (PMID 34969174)
- the compound inhibits the reaction [Particulate Matter results in decreased expression of CDH5 protein] (PMID 33159583)
- the compound inhibits the reaction [Particulate Matter results in increased expression of CDKN1A protein] (PMID 33159583)
- the compound inhibits the reaction [Particulate Matter results in increased expression of CDKN2A protein] (PMID 33159583)
- CHRNA5 protein affects the reaction [the compound analog results in decreased expression of NLRP3 protein] (PMID 35131329)
- the compound inhibits the reaction [Particulate Matter results in decreased expression of CLDN5 protein] (PMID 33159583)
- the compound inhibits the reaction [TGFB1 protein results in increased expression of COL1A1 protein] (PMID 32721574)
- the compound inhibits the reaction [Particulate Matter results in increased expression of GLB1 protein] (PMID 33159583)
- the compound inhibits the reaction [Arsenic Trioxide inhibits the reaction [INS protein results in increased phosphorylation of GSK3B protein]] (PMID 35226250)
- the compound inhibits the reaction [Glucose results in increased expression of IL18 protein] (PMID 36066211)
- the compound inhibits the reaction [Particulate Matter results in increased expression of and results in increased cleavage of IL18 protein] (PMID 32996690)
- the compound promotes the reaction [swietenine inhibits the reaction [Glucose results in increased expression of IL18 protein]] (PMID 36066211)
- the compound affects the reaction [[lipopolysaccharide, Escherichia coli O111 B4 co-treated with Adenosine Triphosphate] results in increased cleavage of IL1B protein] (PMID 38401882)
- the compound inhibits the reaction [[Arsenic Trioxide co-treated with lipopolysaccharide, Escherichia coli O111 B4] results in increased expression of IL1B protein] (PMID 30237538)
- the compound inhibits the reaction [Glucose results in increased expression of IL1B protein] (PMID 36066211)
- the compound inhibits the reaction [[lipopolysaccharide, Escherichia coli O111 B4 co-treated with Adenosine Triphosphate] results in increased secretion of IL1B protein] (PMID 32721574)
- the compound inhibits the reaction [Particulate Matter results in increased cleavage of IL1B protein] (PMID 33159583)
- the compound inhibits the reaction [Particulate Matter results in increased expression of and results in increased cleavage of IL1B protein] (PMID 32996690)
- the compound inhibits the reaction [Patulin results in increased expression of IL1B protein] (PMID 33217525)
- the compound inhibits the reaction [Silicon Dioxide results in increased secretion of IL1B protein] (PMID 34969174)
- the compound inhibits the reaction [TGFB1 protein results in increased expression of IL1B protein] (PMID 32721574)
- the compound promotes the reaction [swietenine inhibits the reaction [Glucose results in increased expression of IL1B protein]] (PMID 36066211)
- the compound affects the reaction [[lipopolysaccharide, Escherichia coli O111 B4 co-treated with Adenosine Triphosphate] results in increased expression of NLRP3 protein] (PMID 38401882)
- the compound inhibits the reaction [[Arsenic Trioxide co-treated with lipopolysaccharide, Escherichia coli O111 B4] results in increased expression of NLRP3 protein] (PMID 30237538)
- the compound inhibits the reaction [Arsenic Trioxide results in increased expression of NLRP3 protein] (PMID 35226250)
- the compound inhibits the reaction [Glucose results in increased expression of NLRP3 protein] (PMID 36066211)
- the compound inhibits the reaction [[lipopolysaccharide, Escherichia coli O111 B4 co-treated with Adenosine Triphosphate] results in increased expression of NLRP3 protein] (PMID 32721574)
- the compound inhibits the reaction [Particulate Matter results in increased expression of NLRP3 protein] (PMID 32996690, 33159583)
- the compound inhibits the reaction [Patulin results in increased expression of NLRP3 protein] (PMID 33217525)
- the compound inhibits the reaction [Silicon Dioxide results in increased expression of NLRP3 protein] (PMID 34969174)
- the compound promotes the reaction [swietenine inhibits the reaction [Glucose results in increased expression of NLRP3 protein]] (PMID 36066211)
- the compound inhibits the reaction [Particulate Matter results in decreased expression of OCLN protein] (PMID 33159583)
- the compound affects the reaction [[lipopolysaccharide, Escherichia coli O111 B4 co-treated with Adenosine Triphosphate] results in increased expression of PYCARD protein] (PMID 38401882)
- the compound inhibits the reaction [[lipopolysaccharide, Escherichia coli O111 B4 co-treated with Adenosine Triphosphate] results in increased expression of PYCARD protein] (PMID 32721574)
- the compound inhibits the reaction [Particulate Matter results in increased expression of PYCARD protein] (PMID 32996690)
- [the compound co-treated with necrostatin-1] inhibits the reaction [bisphenol AF results in increased expression of SELP protein] (PMID 33662508)
- the compound inhibits the reaction [bisphenol AF results in increased expression of SELP protein] (PMID 33662508)
- the compound inhibits the reaction [Particulate Matter results in decreased expression of TJP1 protein] (PMID 33159583)

Effects on cell and tissue processes:
- the compound inhibits the reaction [Arsenic Trioxide inhibits the reaction [INS protein results in increased activation of protein kinase B activity]], in Hepatocytes, Cell Line (PMID 35226250)
- [the compound co-treated with GSK872] inhibits the reaction [[bisphenol AF results in increased cell death] which results in increased lactate dehydrogenase activity], in Blood Platelets, Extracellular Space (PMID 33662508)
- CHRNA5 protein affects the reaction [the compound analog inhibits the reaction [Nicotine results in increased cell population proliferation]], in A549 Cells (PMID 35131329)
- the compound analog affects the reaction [CHRNA5 protein affects the reaction [Nicotine results in increased cell population proliferation]], in A549 Cells (PMID 35131329)
- the compound analog inhibits the reaction [Nicotine results in increased cell population proliferation], in A549 Cells (PMID 35131329)
- the compound inhibits the reaction [bisphenol AF results in decreased cellular metabolic process], in Blood Platelets (PMID 33662508)
- [necrostatin-1 co-treated with the compound] inhibits the reaction [bisphenol AF results in decreased cellular metabolic process], in Blood Platelets (PMID 33662508)
- [the compound co-treated with GSK872] inhibits the reaction [bisphenol AF results in increased lactate dehydrogenase activity], in Blood Platelets, Extracellular Space (PMID 33662508)
- the compound inhibits the reaction [[Particulate Matter affects maintenance of blood-brain barrier] which results in increased transport of fluorescein isothiocyanate dextran], in Brain, Microvessels, Endothelial Cells, Cells, Cultured (PMID 33159583)
- [the compound co-treated with necrostatin-1] inhibits the reaction [bisphenol AF results in increased phosphatidylserine exposure on blood platelet], in Blood Platelets (PMID 33662508)
- the compound inhibits the reaction [bisphenol AF results in increased phosphatidylserine exposure on blood platelet], in Blood Platelets (PMID 33662508)
- the compound inhibits the reaction [Silicon Dioxide results in increased positive regulation of epithelial to mesenchymal transition], in Epithelium (PMID 34969174)
- the compound inhibits the reaction [Arsenic Trioxide inhibits the reaction [INS protein results in increased positive regulation of glucose import]], in Hepatocytes, Cell Line (PMID 35226250)
- the compound inhibits the reaction [Silicon Dioxide results in increased positive regulation of inflammatory response], in Epithelium (PMID 34969174)
- the compound inhibits the reaction [Arsenic Trioxide inhibits the reaction [INS protein results in increased positive regulation of insulin receptor signaling pathway]], in Hepatocytes, Cell Line (PMID 35226250)
- the compound inhibits the reaction [[Arsenic Trioxide co-treated with lipopolysaccharide, Escherichia coli O111 B4] results in increased pyroptosis], in Hep G2 Cells (PMID 30237538)

Compound: N-(1,2,3,5,6,7-hexahydro-S-indacen-4-ylcarbamoyl)-4-(2-hydroxy-2-propanyl)-2-furansulfonamide (MeSH C000597426)
